Organism: Rattus norvegicus
Source: CORUM 5.0

Subunits:
- Jun
- Nr3c1
- Pou2f1
- Stat3

Complex: Jun-Nr3c1-Pou2f1-Stat3 complex